RHEA:36511: (9Z)-octadecenoyl-CoA + malonyl-CoA + H(+) = 3-oxo-(11Z)-eicosenoyl-CoA + CO2 + CoA

Participants:
- (9Z)-octadecenoyl-CoA [oleoyl-CoA(4−)]: CHEBI:57387; formula C39H64N7O17P3S, charge -4; SMILES CCCCCCCC/C=C\CCCCCCCC(=O)SCCNC(=O)CCNC(=O)[C@H](O)C(C)(C)COP(=O)([O-])OP(=O)([O-])OC[C@H]1O[C@@H](n2cnc3c(N)ncnc32)[C@H](O)[C@@H]1OP(=O)([O-])[O-]
- malonyl-CoA [malonyl-CoA(5−)]: CHEBI:57384; formula C24H33N7O19P3S, charge -5; SMILES CC(C)(COP(=O)([O-])OP(=O)([O-])OC[C@H]1O[C@@H](n2cnc3c(N)ncnc32)[C@H](O)[C@@H]1OP(=O)([O-])[O-])[C@@H](O)C(=O)NCCC(=O)NCCSC(=O)CC(=O)[O-]
- H(+) [hydron]: CHEBI:15378; formula H, charge 1; SMILES [H+]
- 3-oxo-(11Z)-eicosenoyl-CoA [(11Z)-3-oxoicosa-11-enoyl-CoA(4−)]: CHEBI:74011; formula C41H66N7O18P3S, charge -4; SMILES CCCCCCCC/C=C\CCCCCCCC(=O)CC(=O)SCCNC(=O)CCNC(=O)[C@H](O)C(C)(C)COP(=O)([O-])OP(=O)([O-])OC[C@H]1O[C@@H](n2cnc3c(N)ncnc32)[C@H](O)[C@@H]1OP(=O)([O-])[O-]
- CO2 [carbon dioxide]: CHEBI:16526; formula CO2, charge 0; SMILES O=C=O
- CoA [coenzyme A(4−)]: CHEBI:57287; formula C21H32N7O16P3S, charge -4; SMILES CC(C)(COP(=O)([O-])OP(=O)([O-])OC[C@H]1O[C@@H](n2cnc3c(N)ncnc32)[C@H](O)[C@@H]1OP(=O)([O-])[O-])[C@@H](O)C(=O)NCCC(=O)NCCS
Reaction SMILES (left to right): CCCCCCCC/C=C\CCCCCCCC(=O)SCCNC(=O)CCNC(=O)[C@H](O)C(C)(C)COP(=O)([O-])OP(=O)([O-])OC[C@H]1O[C@@H](N2C=NC3=C2N=CN=C3N)[C@H](O)[C@@H]1OP(=O)([O-])[O-].CC(C)(COP(=O)([O-])OP(=O)([O-])OC[C@H]1O[C@@H](N2C=NC3=C2N=CN=C3N)[C@H](O)[C@@H]1OP(=O)([O-])[O-])[C@@H](O)C(=O)NCCC(=O)NCCSC(=O)CC(=O)[O-].[H+]>>CCCCCCCC/C=C\CCCCCCCC(=O)CC(=O)SCCNC(=O)CCNC(=O)[C@H](O)C(C)(C)COP(=O)([O-])OP(=O)([O-])OC[C@H]1O[C@@H](N2C=NC3=C2N=CN=C3N)[C@H](O)[C@@H]1OP(=O)([O-])[O-].O=C=O.CC(C)(COP(=O)([O-])OP(=O)([O-])OC[C@H]1O[C@@H](N2C=NC3=C2N=CN=C3N)[C@H](O)[C@@H]1OP(=O)([O-])[O-])[C@@H](O)C(=O)NCCC(=O)NCCS
Status: approved, chemically balanced.
Specific form of: a long-chain fatty acyl-CoA + malonyl-CoA + H(+) = a long-chain 3-oxo-fatty acyl-CoA + CO2 + CoA (RHEA:87635)

Enzymes curated in Swiss-Prot (20 proteins, 11 organisms):
- Homo sapiens (Human): ELOVL7, Very long chain fatty acid elongase 7 (A1L3X0; physiological direction left-to-right; experimental; PMID:20937905, PMID:21959040); ELOVL6, Very long chain fatty acid elongase 6 (Q9H5J4; physiological direction left-to-right; experimental; PMID:20937905); ELOVL3, Very long chain fatty acid elongase 3 (Q9HB03; physiological direction left-to-right; experimental; PMID:20937905); ELOVL5, Very long chain fatty acid elongase 5 (Q9NYP7; physiological direction left-to-right; experimental; PMID:10970790)
- Mus musculus (Mouse): Elovl3, Very long chain fatty acid elongase 3 (O35949; physiological direction left-to-right; by similarity); Elovl5, Very long chain fatty acid elongase 5 (Q8BHI7; physiological direction left-to-right; experimental; PMID:24184513); Elovl6, Very long chain fatty acid elongase 6 (Q920L5; physiological direction left-to-right; by similarity); Elovl7, Very long chain fatty acid elongase 7 (Q9D2Y9; physiological direction left-to-right; by similarity)
- Bos taurus (Bovine): ELOVL7, Very long chain fatty acid elongase 7 (A0JNC4; physiological direction left-to-right; by similarity); ELOVL5, Very long chain fatty acid elongase 5 (Q2KJD9; physiological direction left-to-right; by similarity)
- Danio rerio (Zebrafish) (Brachydanio rerio): elovl6, Very long chain fatty acid elongase 6 (Q6PC64; physiological direction left-to-right; by similarity)
- Gallus gallus (Chicken): ELOVL6, Very long chain fatty acid elongase 6 (Q5ZJR8; physiological direction left-to-right; by similarity)
- Macaca fascicularis (Crab-eating macaque) (Cynomolgus monkey): ELOVL5, Very long chain fatty acid elongase 5 (Q4R516; physiological direction left-to-right; by similarity)
- Pongo abelii (Sumatran orangutan) (Pongo pygmaeus abelii): ELOVL5, Very long chain fatty acid elongase 5 (Q5RFL5; physiological direction left-to-right; by similarity)
- Rattus norvegicus (Rat): Elovl7, Very long chain fatty acid elongase 7 (D4ADY9; physiological direction left-to-right; by similarity); Elovl6, Very long chain fatty acid elongase 6 (Q920L6; physiological direction left-to-right; by similarity); Elovl5, Very long chain fatty acid elongase 5 (Q920L7; physiological direction left-to-right; by similarity)
- Tachysurus fulvidraco (Yellow catfish) (Pimelodus fulvidraco): ELOVL5, Very long chain fatty acid elongase 5 (A0A0C5PHQ7; physiological direction left-to-right; by similarity)
- Xenopus laevis (African clawed frog): elovl5, Very long chain fatty acid elongase 5 (Q32NI8; physiological direction left-to-right; by similarity)
- Xenopus tropicalis (Western clawed frog) (Silurana tropicalis): elovl5, Very long chain fatty acid elongase 5 (Q5M8U1; physiological direction left-to-right; by similarity)

Literature: PMID:24184513, PMID:20937905
